Organism: Escherichia coli O45:K1 (strain S88 / ExPEC)

Member: Bifunctional protein GlmU, gene glmU (ECS88_4152), UniProt B7MGF0, EC 2.7.7.23, 2.3.1.157
  alpha-D-glucosamine 1-phosphate + acetyl-CoA = N-acetyl-alpha-D-glucosamine 1-phosphate + CoA + H(+) [RHEA:13725]
  N-acetyl-alpha-D-glucosamine 1-phosphate + UTP + H(+) = UDP-N-acetyl-alpha-D-glucosamine + diphosphate [RHEA:13509]
  Cofactors: Mg(2+)
  Location: Cytoplasm
  Evidence for the pathway: by sequence model

Pathway: LPS lipid A biosynthesis (bacterial outer membrane biogenesis) in Escherichia coli O45:K1 (strain S88 / ExPEC).
